Interactions between network molecules and DNA damage checkpoint pathways
ZIKV Infection Induces DNA Damage Response and Alters the Proteome of Gastrointestinal Cells. Kathleen Glover, et al. Viruses. 2020 Jul;12(7):771. PMC7412063, F4

Interactions between network molecules and DNA damage checkpoint pathways. (A) Links between top disease and function networks at 12 hpi and immune checkpoint signaling pathways. (B) Changes in activation of DNA damage checkpoint signaling pathway across all three time points of (i) 12, (ii) 24 and (iii) 48 hpi.

Candidate Homo sapiens genes, from OCR of the figure and alias matching: ATM, CP, ABL1, PLA2G2E, PLK1, PGLYRP1, GZMB, ACAN, OAF
